An enzyme

Reaction
- Hydrolysis of keratin, and of other proteins with subtilisin-like specificity. Hydrolyses peptide amides

The enzyme described above: peptidase K
EC 3.4.21.64
Class: Hydrolases > Acting on peptide bonds (peptidases) > Serine endopeptidases
Also called: Tritirachium alkaline proteinase; Tritirachium album serine proteinase; proteinase K; Tritirachium album proteinase K; endopeptidase K

Comment
- From the mold Tritirachium album Limber. A peptidase of family S8 (subtilisin family) containing two disulfide bridges and one free Cys near the active site His. Formerly included in EC 3.4.21.14

History
- EC 3.4.21.64 created 1992 (EC 3.4.21.14 created 1961 as EC 3.4.4.16, transferred 1972 to EC 3.4.21.14, modified 1986, part incorporated 1992)

References
- Ebeling W et al. Proteinase K from Tritirachium album Limber. Eur J Biochem 47:91-7 (1974) PMID:4373242
- Morihara et al. Specificity of proteinase K from Tritirachium album Limber for synthetic peptides. Agric Biol Chem 39:1489-1492 (1975)
- Kraus E et al. The specificity of proteinase K against oxidized insulin B chain. Hoppe Seylers Z Physiol Chem 357:233-7 (1976) PMID:943367
- Jany et al. Amino acid sequence of proteinase K from the mold Tritirachium album Limber. FEBS Lett 199:139-144 (1986)
- Betzel C et al. Thermitase and proteinase K: a comparison of the refined three-dimensional structures of the native enzymes. Protein Eng 3:161-72 (1990) PMID:2184432
